Organism: Clostridium kluyveri (strain ATCC 8527 / DSM 555 / NBRC 12016 / NCIMB 10680 / K1)

Member: Cobyric acid synthase, gene cobQ (CKL_0721), UniProt A5N643
  Function: Catalyzes amidations at positions B, D, E, and G on adenosylcobyrinic A,C-diamide. NH(2) groups are provided by glutamine, and one molecule of ATP is hydrogenolyzed for each amidation.
  Evidence for the pathway: by sequence model

Sub-pathway: cob(II)yrinate a,c-diamide from sirohydrochlorin (anaerobic route)
Step 6 of 10: Cobalt-precorrin-5B C(1)-methyltransferase, gene cbiD (CKL_0724), UniProt A5N646, EC 2.1.1.195
  Co-precorrin-5B + S-adenosyl-L-methionine = Co-precorrin-6A + S-adenosyl-L-homocysteine [RHEA:26285]
  Function: Catalyzes the methylation of C-1 in cobalt-precorrin-5B to form cobalt-precorrin-6A.
  Evidence for the pathway: by sequence model

Sub-pathway: adenosylcobalamin from cob(II)yrinate a,c-diamide
Step 7 of 7: Adenosylcobinamide-GDP ribazoletransferase, gene cobS (CKL_3341), UniProt A5N2J8, EC 2.7.8.26
  alpha-ribazole + adenosylcob(III)inamide-GDP = adenosylcob(III)alamin + GMP + H(+) [RHEA:16049]
  alpha-ribazole 5'-phosphate + adenosylcob(III)inamide-GDP = adenosylcob(III)alamin 5'-phosphate + GMP + H(+) [RHEA:23560]
  Cofactors: Mg(2+)
  Location: Cell membrane; Multi-pass membrane protein
  Evidence for the pathway: by sequence model

Pathway: adenosylcobalamin biosynthesis (cofactor biosynthesis) in Clostridium kluyveri (strain ATCC 8527 / DSM 555 / NBRC 12016 / NCIMB 10680 / K1).
